EC 2.1.5.1: sesamin methylene transferase (BRENDA)
Synonyms: SesA

Protein in Sinomonas sp. No.22: sesA (A0A1J1EM40) [Kumano 2016]
Natural substrates and products in Sinomonas sp. No.22: (+)-demethylpiperitol + tetrahydrofolate -> (+)-didemethylpinoresinol + 5,10-methylenetetrahydrofolate [Kumano 2016]; (+)-sesamin + tetrahydrofolate -> (+)-demethylpiperitol + 5,10-methylenetetrahydrofolate (100% activity) [Kumano 2016]
Substrates and products in Sinomonas sp. No.22: (+)-episesamin + tetrahydrofolate -> 4-[(1S,3aR,4R,6aR)-4-(2H-1,3-benzodioxol-5-yl)tetrahydro-1H,3H-furo[3,4-c]furan-1-yl]benzene-1,2-diol + 5,10-methylenetetrahydrofolate (31% activity compared to (+)-sesamin) [Kumano 2016]; (+)-sesamolin + tetrahydrofolate -> 4-[(1S,3aR,4R,6aR)-4-[(2H-1,3-benzodioxol-5-yl)oxy]tetrahydro-1H,3H-furo[3,4-c]furan-1-yl]benzene-1,2-diol + 4-[[(1R,3aR,4S,6aR)-4-(2H-1,3-benzodioxol-5-yl)tetrahydro-1H,3H-furo[3,4-c]furan-1-yl]oxy]benzene-1,2-diol + 4-[(1S,3aR,4R,6aR)-4-(3,4-dihydroxyphenoxy)tetrahydro-1H,3H-furo[3,4-c]furan-1-yl]benzene-1,2-diol + 5,10-methylenetetrahydrofolate (97% activity compared to (+)-sesamin) [Kumano 2016]; (-)-asarinin + tetrahydrofolate -> 4-[(1S,3aS,4R,6aS)-4-(2H-1,3-benzodioxol-5-yl)tetrahydro-1H,3H-furo[3,4-c]furan-1-yl]benzene-1,2-diol + 4,4'-[(1R,3aS,4S,6aS)-tetrahydro-1H,3H-furo[3,4-c]furan-1,4-diyl]di(benzene-1,2-diol) + 5,10-methylenetetrahydrofolate (88% activity compared to (+)-sesamin) [Kumano 2016]; piperine + tetrahydrofolate -> (2E,4E)-5-(3,4-dihydroxyphenyl)-1-(piperidin-1-yl)penta-2,4-dien-1-one + 5,10-methylenetetrahydrofolate (11% activity compared to (+)-sesamin) [Kumano 2016]; sesaminol + tetrahydrofolate -> 4-[(1S,3aR,4S,6aR)-4-(6-hydroxy-2H-1,3-benzodioxol-5-yl)tetrahydro-1H,3H-furo[3,4-c]furan-1-yl]benzene-1,2-diol + 5-[(1S,3aR,4S,6aR)-4-(3,4-dihydroxyphenyl)tetrahydro-1H,3H-furo[3,4-c]furan-1-yl]benzene-1,2,4-triol + 5,10-methylenetetrahydrofolate (112% activity compared to (+)-sesamin) [Kumano 2016]
KM in Sinomonas sp. No.22: 0.032 mM for (+)-sesamin (at pH 8.0 and 28°C) [Kumano 2016]
kcat in Sinomonas sp. No.22: 7.9 s-1 for (+)-sesamin (at pH 8.0 and 28°C) [Kumano 2016]
Specific activity in Sinomonas sp. No.22: 0.95 µmol/min/mg (with piperine as substrate, at pH 8.0 and 28°C) [Kumano 2016]; 2.7 µmol/min/mg (with (+)-episesamin as substrate, at pH 8.0 and 28°C) [Kumano 2016]; 7.7 µmol/min/mg (with (-)-asarinin as substrate, at pH 8.0 and 28°C) [Kumano 2016]; 8.5 µmol/min/mg (with (+)-sesamolin as substrate, at pH 8.0 and 28°C) [Kumano 2016]; 8.8 µmol/min/mg (with (+)-sesamin as substrate, at pH 8.0 and 28°C) [Kumano 2016]; 9.8 µmol/min/mg (with sesaminol as substrate, at pH 8.0 and 28°C) [Kumano 2016]
Expression in Sinomonas sp. No.22: up-regulated (enzyme expression is inducible by sesamin) [Kumano 2016]
Subunits in Sinomonas sp. No.22: homotrimer (3 * 50000, SDS-PAGE) [Kumano 2016]; homotrimer (3 * 50385, calculated from amino acid sequence) [Kumano 2016]
Molecular weight in Sinomonas sp. No.22: 150000 Da (gel filtration) [Kumano 2016]
pH optimum in Sinomonas sp. No.22: 7.5-8.5 [Kumano 2016]
Temperature optimum in Sinomonas sp. No.22: 40 °C [Kumano 2016]
pH stability in Sinomonas sp. No.22: 5.5-10 (the enzyme is most stable in the pH range of 5.5-10.0) [Kumano 2016]
Thermal stability in Sinomonas sp. No.22: 10-30 °C (the enzyme is most stable at 10-30°C) [Kumano 2016]
Cloning in Sinomonas sp. No.22: expressed in Escherichia coli BL21 CodonPlus (DE3) RI cells [Kumano 2016]
Purification in Sinomonas sp. No.22: ammonium sulfate precipitation and Toyopearl butyl 650M column chromatography [Kumano 2016]
Names used in Sinomonas sp. No.22: SesA [Kumano 2016]

References:
[Kumano 2016] Kumano, T.; Fujiki, E.; Hashimoto, Y.; Kobayashi, M. Discovery of a sesamin-metabolizing microorganism and a new enzyme (2016), Proc. Natl. Acad. Sci. USA, 113, 9087-9092 .